EC 1.14.15.27: beta-dihydromenaquinone-9 omega-hydroxylase (BRENDA)
Class: Oxidoreductases > Acting on paired donors, with incorporation or reduction of molecular oxygen > With reduced iron-sulfur protein as one donor, and incorporation of one atom of oxygen into the other donor
Synonyms: cyp128, Rv2268c
MetaCyc pathways: omega-sulfo-II-dihydromenaquinone-9 biosynthesis

Protein in Mycobacterium tuberculosis: cyp128 (P9WPN7) [Holsclaw 2008, Sogi 2016]
Natural substrates and products in Mycobacterium tuberculosis: beta-dihydromenaquinone-9 + 2 reduced ferredoxin [iron-sulfur] cluster + O2 -> omega-hydroxy-beta-dihydromenaquinone-9 + 2 oxidized ferredoxin [iron-sulfur] cluster + H2O [Sogi 2016]
Function in Mycobacterium tuberculosis: physiological function (Cyp128 is the enzyme responsible for the terminal oxidation of the polyisoprenoid chain of dihydromenaquinone-9, thereby allowing sulfation of the resulting hydroxyl moiety by Stf3. The sulfated metabolite S881 is associated with virulence in Mycobacterium tuberculosis) [Holsclaw 2008]; physiological function (Cyp128 and sulfotransferase Stf 3 are sufficient for the biosynthesis of sulfomenaquinone from menaquinone in recombinant Mycobacterium smegmatis. In a mouse model of infection the loss of Cyp128 exhibits a hypervirulent phenotype similar to that in previous studies of the Stf 3 mutant) [Sogi 2016]
Names used in Mycobacterium tuberculosis: cyp128 [Holsclaw 2008, Sogi 2016]; Rv2268c [Sogi 2016]

Protein in Mycobacterium tuberculosis H37Rv: cyp128 (P9WPN7) [Holsclaw 2008, Sogi 2016]
Natural substrates and products in Mycobacterium tuberculosis H37Rv: beta-dihydromenaquinone-9 + 2 reduced ferredoxin [iron-sulfur] cluster + O2 -> omega-hydroxy-beta-dihydromenaquinone-9 + 2 oxidized ferredoxin [iron-sulfur] cluster + H2O [Sogi 2016]

References:
[Holsclaw 2008] Holsclaw, C.; Sogi, K.; Gilmore, S.; Schelle, M.; Leavell, M.; Bertozzi, C.; Leary, J. Structural characterization of a novel sulfated menaquinone produced by stf3 from Mycobacterium tuberculosis (2008), ACS Chem. Biol., 3, 619-624 .
[Sogi 2016] Sogi, K.M.; Holsclaw, C.M.; Fragiadakis, G.K.; Nomura, D.K.; Leary, J.A.; Bertozzi, C.R. Biosynthesis and regulation of sulfomenaquinone, a metabolite associated with virulence in Mycobacterium tuberculosis (2016), ACS Infect. Dis., 2, 800-806 .